Reaction: bis(guanylyl molybdopterin) cofactor (MNXM1100857) + 2 diphosphate (MNXM11) + H2O (WATER) = 2 GTP (MNXM1103553) + Mo-molybdopterin (MNXM1104368) + molybdopterin (MNXM1365590)
Not balanced or not checked.
Compounds:
- bis(guanylyl molybdopterin) cofactor (MNXM1100857; metacycM:CPD-15873), C40H44MoN20O27P4S4, charge -4, SMILES NC1=NC2=C(N=CN2[C@@H]2O[C@H](COP(=O)([O-])OP(=O)([O-])OC[C@H]3O[C@H]4NC5=C(N[C@H]4C4=C3S[Mo]3(=O)(SC6=C(S3)[C@@H]3NC7=C(N=C(N)NC7=O)N[C@@H]3O[C@@H]6COP(=O)([O-])OP(=O)([O-])OC[C@H]3O[C@@H](N6C=NC7=C6N=C(N)NC7=O)[C@H](O)[C@@H]3O)S4)C(=O)NC(N)=N5)[C@@H](O)[C@H]2O)C(=O)N1
- diphosphate (MNXM11; chebi:33019), HO7P2, charge -3, SMILES [H]OP(=O)([O-])OP(=O)([O-])[O-]
- H2O (WATER; mnx:WATER), H2O, charge 0, SMILES [H]O[H]
- GTP (MNXM1103553; chebi:37565), C10H12N5O14P3, charge -4, SMILES NC1=NC2=C(N=CN2[C@@H]2O[C@H](COP(=O)([O-])OP(=O)([O-])OP(=O)([O-])[O-])[C@@H](O)[C@H]2O)C(=O)N1
- Mo-molybdopterin (MNXM1104368; chebi:71302), C10H10MoN5O9PS2, charge -4, SMILES NC1=NC2=C(N[C@H]3C4=C(S[Mo-](=O)(=O)([O-])S4)[C@@H](COP(=O)([O-])[O-])O[C@H]3N2)C(=O)N1
- molybdopterin (MNXM1365590; chebi:58698), C10H11N5O6PS2, charge -3, SMILES NC1=NC2=C(N[C@H]3C(S)=C([S-])[C@@H](COP(=O)([O-])[O-])O[C@H]3N2)C(=O)N1

The same reaction in each source database:
- MetaCyc: MoO2-molybdopterin cofactor + molybdopterin + 2 GTP + 3 H+ => bis(guanylyl molybdopterin) cofactor + 2 diphosphate + H2O

Names: molybdenum cofactor guanylyltransferase
EC numbers: 2.7.7.77 (molybdenum cofactor guanylyltransferase)
Source identifiers: MetaCyc RXN-21601
MetaNetX MNXR193250
